Mitogen-activated protein kinase signaling pathway
Effect on macrophage proliferation of a novel polysaccharide from Lactarius deliciosus (L. ex Fr.) Gray. Yiling Hou, et al. Oncol Lett. 2019 Feb;17(2):2507-2515. PMC6350191, F6

Mitogen-activated protein kinase signaling pathway. Reproduced from with permission under the terms of the Creative Commons Attribution License (CC-BY).

Text mining of the figure suggests these Homo sapiens genes: NGF, TRA, EGFR, GRB2, SRF, MOS, NF1, FLNA, JUN, TRAF2, FAS, DAXX, MAX, MKKS, CD14, ECSIT, NLK, EGF, NFIB, EVL, PAK1, TEF, MEF2C
